MNXR172149: alcohol dehydrogenase (nicotinoprotein)

Reaction: 4-(hydroxylamino)-N,N-dimethylaniline + 4-(4-Methoxyphenyl)butanal = N,N-dimethyl-4-nitrosoaniline + 4-(4-Methoxyphenyl)butan-1-ol
Mass and charge balanced.
EC numbers: 1.1.99.36 (alcohol dehydrogenase (nicotinoprotein))

The same reaction in each source database:
- SABIO-RK 14259: N,N-Dimethyl-4-nitrosoaniline + 4-(4-Methoxyphenyl)butan-1-ol = 4-(Hydroxylamino)-N,N-dimethylaniline + 4-(4-Methoxyphenyl)butanal
